MNXR168922: reaction in the MetaNetX namespace

Reaction: AH2 (MNXM1105763) + 3-oxo-cholest-4,24-dien-26-oyl-CoA (MNXM740474) = A (MNXM35) + (25S)-3-oxocholest-4-en-26-oyl-CoA (MNXM737007)
Not balanced or not checked.
Compounds:
- AH2 (MNXM1105763; chebi:17499), H4*, charge 0, SMILES [H][*]([H])([H])[H]
- 3-oxo-cholest-4,24-dien-26-oyl-CoA (MNXM740474; chebi:86414), C48H70N7O18P3S, charge -4, SMILES CC(=CCC[C@@H](C)[C@H]1CC[C@H]2[C@@H]3CCC4=CC(=O)CC[C@]4(C)[C@H]3CC[C@]12C)C(=O)SCCNC(=O)CCNC(=O)[C@H](O)C(C)(C)COP(=O)([O-])OP(=O)([O-])OC[C@H]1O[C@@H](N2C=NC3=C2N=CN=C3N)[C@H](O)[C@@H]1OP(=O)([O-])[O-]
- A (MNXM35; chebi:13193), H4*, charge 0, SMILES [H][*]([H])([H])[H]
- (25S)-3-oxocholest-4-en-26-oyl-CoA (MNXM737007; chebi:83819), C48H72N7O18P3S, charge -4, SMILES C[C@H](CCC[C@H](C)C(=O)SCCNC(=O)CCNC(=O)[C@H](O)C(C)(C)COP(=O)([O-])OP(=O)([O-])OC[C@H]1O[C@@H](N2C=NC3=C2N=CN=C3N)[C@H](O)[C@@H]1OP(=O)([O-])[O-])[C@H]1CC[C@H]2[C@@H]3CCC4=CC(=O)CC[C@]4(C)[C@H]3CC[C@]12C

The same reaction in each source database:
- Rhea 46688: (25S)-3-oxocholest-4-en-26-oyl-CoA + A = 3-oxo-cholest-4,24-dien-26-oyl-CoA + AH2
